Caption: IGFBPs determine the IGF-I accessibility to its receptor through IGF-I binding, while IGFBPs may also possess IGF-I binding independent action. For example, IGFBP-2 suppresses PTEN expression in osteoblastic cells and IGFBP-3 binds to RXRα and regulates PPARγ transcriptional activity in adipocytic cells. Circulating IGF-I has a significant impact on adipose and skeletal development, whereas locally produced IGF-I also functions in an autocrine/paracrine manner. IGF-I stimulates adipogenesis in part through the activation of PI3K pathway and also enhances the maturation of pre-osteoblasts into osteoblasts.
Paper: The IGF-I regulatory system and its impact on skeletal and energy homeostasis. Masanobu Kawai, et al. J Cell Biochem. ;111(1):14-19. PMC3276304, Figure 1
Pathway figure: IGF-I regulatory system and its impact on skeletal and energy homeostasis
